Phenindion type coumarin derivative
KEGG drug group DG01761

[Class]
- Blood modifier agent
- DG01950  Antithrombotic agent
- DG01708  Coumarin anticoagulant

[Members]
- D08354  Phenindione (INN)
- D07135  Clorindione (INN)
- D07136  Diphenadione (INN)
- D07969  Fluindione (INN)
- D03164  Bromindione (USAN/INN)
- D07457  Anisindione (INN)
